# BeKm-1
Type: peptide

Targets:
1. Kv11.1 [Kcnh2] (channel blocker; pKd 7.7; rat; PMID 16497878)
2. Kv11.1 [KCNH2] (channel blocker; pKd 8.2; human; PMID 15137031)
3. Kv11.2 [Kcnh6] (gating inhibitor; pKd 8.1; rat; PMID 9390998)
4. Kv11.3 [Kcnh7] (channel blocker, pore blocker; pKd 7.9; rat; PMID 17097705)